Relations of Homo sapiens TSPY2 in Comparative Toxicogenomics Database, through Pathway Commons

TSPY2 is affected by benzo[a]pyrene [PMID 27901495]; valproic acid [PMID 29154799].